MNXR120672: type I protein arginine methyltransferase

Reaction: 2 S-adenosyl-L-homocysteine + N(omega),N(omega)-dimethyl-L-arginine residue = 2 S-adenosyl-L-methionine + Protein-L-arginine
Not balanced or not checked.
Compounds:
- S-adenosyl-L-homocysteine (MNXM1102167; chebi:57856), C14H20N6O5S, charge 0, SMILES NC1=NC=NC2=C1N=CN2[C@@H]1O[C@H](CSCC[C@H]([NH3+])C(=O)[O-])[C@@H](O)[C@H]1O
- N(omega),N(omega)-dimethyl-L-arginine residue (MNXM158236; chebi:61896), C8H16N4O*2, charge 0, SMILES [*]N[C@@H](CCCNC(=N)N(C)C)C([*])=O
- S-adenosyl-L-methionine (MNXM1363767; chebi:59789), C15H23N6O5S, charge 1, SMILES C[S+](CC[C@H]([NH3+])C(=O)[O-])C[C@H]1O[C@@H](N2C=NC3=C2N=CN=C3N)[C@H](O)[C@@H]1O
- Protein-L-arginine (MNXM146517; keggC:C00613), C7H13N5O2*2, charge 0, SMILES [*]NC(=O)[C@H](CCCNC(=N)N)NC([*])=O
EC numbers: 2.1.1.319 (type I protein arginine methyltransferase)

The same reaction in each source database:
- MetaCyc RXN-17121: 2 S-adenosyl-L-methionine + a [protein]-L-arginine => 2 S-adenosyl-L-homocysteine + a [protein]-Nomega,Nomega-dimethyl-L-arginine + 2 H+
